Relations of Homo sapiens L1CAM-AS1 in Comparative Toxicogenomics Database, through Pathway Commons
This database curates links between chemicals and genes. Its gene-to-gene pairs are inferred by rule, often only because both genes are linked to the same chemical, so the cited papers may not show a direct effect.

L1CAM-AS1 has its state changed by ADIPOQ [PMID 19081562, 27156127]; AKR1C3 [PMID 19010312, 20036328, 27156127]; BMP15 [PMID 22366471, 27156127]; BMP2 [PMID 23313114, 27156127]; CGA [PMID 19501113, 20378682, 22451503, 27156127]; CGB3 [PMID 8263139, 18191855, 19368227, 20130263, 22429990, 22461451 and 2 more]; CGB5 [PMID 8263139, 18191855, 19368227, 20130263, 22429990, 22461451 and 2 more]; CGB8 [PMID 8263139, 18191855, 19368227, 20130263, 22429990, 22461451 and 2 more]; COMT [PMID 15288375, 27156127]; CYP19A1 [PMID 9435150, 16024248, 16030167, 16054388, 16569475, 21259292 and 4 more]; CYP1A1 [PMID 27156127, 31374317]; CYP2C19 [PMID 9714305, 27156127]; ESR1 [PMID 16061840, 27156127]; ESRRA [PMID 20351196, 27156127]; FGF8 [PMID 27156127]; FGF9 [PMID 22798350, 27156127]; FSHB [PMID 8263139, 17028438, 18535249, 19081562, 19501113, 22067323 and 12 more]; GDF9 [PMID 22366471, 27156127]; HSD17B1 [PMID 16054388, 18855374, 27156127]; HSD17B12 [PMID 16166196, 17280614, 17641292, 27156127]; HSD17B2 [PMID 16054388, 27156127]; HSD17B4 [PMID 16054388, 27156127]; HSD17B7 [PMID 16054388, 27156127]; IGF1 [PMID 17656051, 19081562, 21239528, 21315524, 22798350, 23152920 and 2 more]; IGF2 [PMID 24055520, 27156127].
L1CAM-AS1 has its state changed by LHB [PMID 8263139, 19394185, 23433069, 27156127]; NAMPT [PMID 23315983, 27156127]; PRL [PMID 2943108, 12650681, 27156127]; SULT1E1 [PMID 27156127]; TGFB1 [PMID 18635743, 27156127]; TNF [PMID 16030167, 27156127].
L1CAM-AS1 is affected by 17beta-estradiol [PMID 27156127]; permethrin [PMID 37047231].
L1CAM-AS1 is in a complex with ESR1.